4-(3-pyridyl)-3-butenoate (cpd24403) in ModelSEED biochemistry

formula C9H8NO2, charge -1, mass 163.0; SMILES O=C([O-])C/C=C/c1cccnc1; InChIKey MHVJWSPYMHAALE-HNQUOIGGSA-M

Synonyms: 4-(3-pyridyl)-3-butenoic acid

MetaCyc CPD-3194

Formed in:
- gamma-Hydroxy-3-pyridinebutanoate <=> H2O + 4-(3-pyridyl)-3-butenoate (rxn26791)
- 4-(3-pyridyl)-butanoate + Acceptor <=> 4-(3-pyridyl)-3-butenoate + Donor-H2 (rxn40769, EC 1.1.-.-)
Consumed in:
- 2 H+ + 4-(3-pyridyl)-3-butenoate <=> 4-(3-pyridyl)-butanoate (rxn26792)